Regulon: Cobalamin regulon
Species: Shewanella sp MR-4
Database: RegPrecise 3
Biological process: Cobalamin biosynthesis
Effector: Adenosylcobalamin
Regulator family: RF00174
Regulog: Cobalamin - Shewanellaceae
Regulator type: RNA regulatory element
Size: 10 genes in 2 operons
Method: comparative genomics reconstruction; positions are relative to the first gene's start codon

Regulated operons:
- btuB. Element: TTTTTAGTCAACCTT... at -341 (score 74.7). Genes: btuB (Shewmr4_3302): Outer membrane vitamin B12 receptor BtuB.
- btuD-btuC-cobT-cobS-cobU-cbiP-btuR-Shewmr4_0847-Shewmr4_0848. Element: CAAAGGTCGCAGAAA... at -345 (score 59.4). Genes: btuD (Shewmr4_0840): Vitamin B12 ABC transporter, ATPase component BtuD; btuC (Shewmr4_0841): Vitamin B12 ABC transporter, permease component BtuC; cobT (Shewmr4_0842): Nicotinate-nucleotide--dimethylbenzimidazole phosphoribosyltransferase (EC 2.4.2.21); cobS (Shewmr4_0843): Cobalamin synthase; cobU (Shewmr4_0844): Adenosylcobinamide-phosphate guanylyltransferase (EC 2.7.7.62); cbiP (Shewmr4_0845): Cobyric acid synthase; btuR (Shewmr4_0846): Cob(I)alamin adenosyltransferase (EC 2.5.1.17); Shewmr4_0847: Hypothetical protein; Shewmr4_0848: Vitamin B12 ABC transporter, B12-binding component BtuF.
